Molecular Defense Response of Pine Trees (Pinus spp.) to the Parasitic Nematode Bursaphelenchus xylophilus
Molecular Defense Response of Pine Trees (Pinus spp.) to the Parasitic Nematode Bursaphelenchus xylophilus. Inês Modesto, et al. Cells. 2022 Oct;11(20):3208. PMC9600852, F1

Representation of pine defense response to pinewood nematode (PWN). Pattern-triggered immunity (PTI) is initiated after recognition of nematode-associated molecular patterns (NAMPs), such as BxCDP1, or damage-associated molecular patterns (DAMPs) from damaged plant cells, by cell surface receptor-like kinases (RLKs) or receptor-like proteins (RLPs). PTI leads to a transcriptional reprograming of the plant cell, which includes the activation of hormone pathways, such as jasmonic acid (JA) and salicylic acid (SA) pathways, the expression of pathogenesis-related genes (PR), genes involved in oxidative stress response, and genes encoding enzymes involved in the biosynthesis of secondary metabolites (terpenes and phenylpropanoids). In susceptible plants, it is possible that the activation of the SA pathway inhibits the JA pathway. PWN releases effectors, such as the apoplastic VAP1 and BxSapB1, that repress the plant defense response. These effectors may be recognized by resistance genes, whether directly or indirectly through the monitoring of a co-factor protein that is altered by the effector. Effectors can be recognized by cell surface receptors, when they are apoplastic, or internal nucleotide-binding/leucine-rich-repeat (NLR) receptors, when they are injected into the cytoplasm by the PWN. Recognition of effectors by resistance genes initiates a stronger and more sustained defense response, the effector-triggered immunity (ETI).

Automatic matches of the figure's words to Homo sapiens gene names (unchecked): LOX, CAT, COMT, STS
